EC 3.4.24.B3: matrix metalloproteinase-11 (BRENDA) (part 2 of 3)
Cloning in Mus musculus: expression in Escherichia coli BL21(DE3) [Gall 2003]; expression of an inactive enzyme in Escherichia coli BL21(DE3), expression of a functional enzyme in NSO mouse myeloma cell line [Murphy 1993]; expression of truncated mutant lacking the N-terminal prodomain in Escherichia coli BL21(DE3), and the C-terminal part of the hemopexin-like domain, expression of wild-type enzyme in MFC7 cells [Noel 1995]; expression of enzyme residues Phe102-Ser276 in Escherichia coli BL21(DE3) [Mucha 1998]; expression of catalytic domain connected to the hemopexin-like domain in Escherichia coli BL21(DE3) [Gall 2001]; overexpression of wild-type and mutant E220A in Escherichia coli, expression of wild-type and inactive enzyme in MCF7 carcinoma cells [Noel 2000]; overexpression of the catalytic domain in Escherichia coli BL21(DE3) [Kannan 1999]; from NIH-3T3 cells, establishing of a chemically induced, MMP11-overexpressing colon cancer model, overview [Peruzzi 2009]; MMP-11 expression in healthy and cancer tissues, overview [Brasse 2010]
Purification in Mus musculus: recombinant from Escherichia coli, addition of CHAPS, i.e. 3-[(3-cholamidopropyl)dimethylammonio]-1-propane sulfonate, to avoid protein aggregation, binding mechanism [Gall 2003]; recombinant enzyme from Escherichia coli and NSO mouse myeloma cells [Murphy 1993]; recombinant catalytic domain expressed in Escherichia coli with a recovery of 7% [Kannan 1999]
Renaturation in Mus musculus: renaturation from inclusion bodies after expression in Escherichia coli [Gall 2003]; recombinant truncated enzyme is solubilized and refolded from inclusion bodies after expression in Escherichia coli [Noel 1995]; refolding of recombinant enzyme from inclusion bodies after overexpression in Escherichia coli [Noel 2000]; solubilization and refolding of recombinant catalytic enzyme domain from inclusion bodies after expression in Escherichia coli [Kannan 1999]
Application in Mus musculus: medicine (MMP11 is a novel broadly expressed tumor associated antigen and a target candidate for cancer immunotherapy. Possible use of murine MMP11 as tumor-associated antigen for vaccination of human cancer patients. MMP11 vaccine induces cell-mediated and antibody immune response and exerts significant antitumoral protection in mice with colon cancer in prophylactic and therapeutic settings) [Peruzzi 2009]; diagnostics (MMP11 expression is a poor prognosis factor in human carcinomas) [Brasse 2010]
Names used in Mus musculus: M10.007 (Merops-ID) [Gall 2003, Holtz 1999, Murphy 1993, Noel 1995, Mucha 1998, Gall 2001, Noel 2000, Kannan 1999]; matrix metalloproteinase-11 [Gall 2003, Holtz 1999, Murphy 1993, Noel 1995, Mucha 1998, Gall 2001, Noel 2000, Kannan 1999, Jia 2007]; MMP-11 [Gall 2003, Holtz 1999, Murphy 1993, Noel 1995, Mucha 1998, Gall 2001, Noel 2000, Kannan 1999, Selvey 2004, Jia 2007, Lijnen 2009, Tan 2014]; ST3 [Gall 2003, Gall 2001, Matziari 2007, Mathew 2010]; matrixin [Noel 1995]; SL-3 [Gall 2001]; matrixin 11 [Noel 2000]; ST-3 [Odaka 2005]; matrix metalloproteinase 11 [Matziari 2007, Brasse 2010]; MP-11 [Matziari 2007]; stromelysin 3 [Matziari 2007, Peruzzi 2009]; matrix metalloproteinase-11/stromelysin-3 [Motrescu 2008b]; MMP11 [Motrescu 2008b, Mathew 2010, Peruzzi 2009]; stromelysin-3 [Lijnen 2009, Mathew 2010, Brasse 2010]; the enzyme belongs to the matrix metalloproteinase superfamily of Zn2+-dependent proteases [Mathew 2010]

Protein in Homo sapiens: MMP11 (P24347) (precursor) [Boeckmann 2003]; studied in [Noel 1995, Manes 1997, Pan 2003, Noel 2000, Deng 2005, Andarawewa 2005, Sharma 2004, Kasper 2007, Kim 2007, Motrescu 2008a, Yang 2008, Motrescu 2008b, Mathew 2010, Peruzzi 2009, Zhao 2010, Barrasa 2012, Takeuchi 2011]; Taiwanese population [Cheng 2010]; MMP11 (P24347) (Korean population) [Ban 2010]; MMP11 (P24347) [Gonzalez de Vega 2019, Zhang 2016, Zhang 2019, Hsin 2017]
Reaction and mechanism in Homo sapiens: proteolytic degradation of proteins (reaction and inhibition mechanism) [Pan 2003]
Natural substrates and products in Homo sapiens: protein + H2O -> peptides [Boeckmann 2003, Pan 2003]; protein + H2O -> peptides (enzyme is involved in both physiological and pathological tissue remodeling processes, including those associated with cancer progression) [Noel 1995]; protein + H2O -> peptides (enzyme plays a role in tumor progression and wound healing) [Manes 1997]; protein + H2O -> peptides (the enzyme promotes and modulates tumor progression) [Noel 2000]; adipocytes/pre-adipocytes and MMP-11 participate in a highly complex vicious cycle to support tumor progression, and this process is orchestrated by cancer cells. First, both invasive cancer cells and resting adipocytes/pre-adipocytes do not express MMP-11. When a cancer cell meets an adipocyte/pre-adipocyte, their cross-talk/interaction induces the expression/secretion of MMP-11 by the adipocyte/pre-adipocyte. MMP-11 negatively regulates adipogenesis, leading to a decrease in adipocyte differentiation and accumulation/maintenance of MMP-11-expressing fibroblast like cells. These latter cells then act on adjacent invasive cancer cells to favor their survival and potentiate this vicious cycle [Motrescu 2008a]; collagen VI + H2O -> ? (MMP11 cleaves the native alpha3 chain of collagen VI, which is an adipocyte-related extracellular matrix component. Extracellular proteolytic processing of this chain is required for correct collagen VI folding. MMP11-deficient fat tissue is less cohesive and exhibits collagen VI alteration, dramatic adipocyte plasma and basement membrane abnormalities and lipid leakage. MMP11 is thus required for correct collagen VI folding and therefore for fat tissue cohesion and adipocyte function. The native alpha3 chain of collagen VI constitutes a specific MMP11 substrate. This MMP11 collagenolytic activity is functional in fat tissue ontogenesis as well as during cancer invasive steps) [Motrescu 2008b]
Substrates and products in Homo sapiens: casein + H2O -> ? (only recombinant processed enzyme mutant A235P lacking the N-terminal prodomain and 175 amino acid residues of the C-terminus) [Noel 1995]; collagen type IV + H2O -> ? (only recombinant processed enzyme mutant A235P lacking the N-terminal prodomain and 175 amino acid residues of the C-terminus) [Noel 1995]; Laminin + H2O -> ? (only recombinant processed enzyme mutant A235P lacking the N-terminal prodomain and 175 amino acid residues of the C-terminus) [Noel 1995]; protein + H2O -> peptides [Noel 1995, Manes 1997, Noel 2000]; insulin-like growth factor-binding protein-1 + H2O -> 2 peptides of 16 and 9 kDa MW (specific for, cleavage site is the His140-Val141 bond) [Manes 1997]; no activity with casein or gelatin [Manes 1997]; alpha1-antitrypsin inhibitor + H2O -> ? [Pan 2003]; GAAGAMFLEA + H2O -> GAAGA + MFLEA [Pan 2003]; GGAANLVRGG + H2O -> GGAAN + LVRGG [Pan 2003]; GGPLALWARGG + H2O -> GGPLA + LWARGG [Pan 2003]; GGPLGLYAGG + H2O -> GGPLG + LYAGG [Pan 2003]; GGQPRGVWGG + H2O -> GGQPRG + VWGG [Pan 2003]; GGTDAWLSGG + H2O -> GGTDA + WLSGG [Pan 2003]; GGYAELRMGG + H2O -> GGYAE + LRMGG (best substrate) [Pan 2003]; wild-type enzyme does not cleave extracellular matrix proteins such as collagen, laminin, fibronectin, and elastin [Pan 2003]; protein + H2O -> peptides (substrate specificity, enzyme prefers 2 consensus sequences: 1. A(A/Q)(N/A)_(L/Y)(T/V/M/R)(R/K) and 2. G(G/A)E_LR, with _ marking the cleavage sites, enzyme also cleaves peptides containing Ala in position 3, Ala in position 1, and Leu/Tyr in position 1', peptides with proline in position 3 are poor substrates) [Pan 2003]; alpha1-protease inhibitor + H2O -> ? [Noel 2000]; dansyl-Pro-Leu-Ala-Met-Trp-Ala-Arg-NH2 + H2O -> ? [Kasper 2007]; laminin receptor precursor + H2O -> ? [Kasper 2007]
Metals and ions in Homo sapiens: Zn2+ (zinc binding region including the motif HEXXHXXGXXH and the conserved methionine residue of the Met-turn ALMX, Ala 235 is typical for the enzyme and is located immediately after the Met-turn, which forms a catalytic basis for the zinc ion) [Noel 1995]; Zn2+ (dependent on) [Mathew 2010, Peruzzi 2009, Zhao 2010]; Zn2+ (MMP-11 is a zinc-dependent endopeptidase, Zn2+ is integral to MMP-11) [Gonzalez de Vega 2019]; Zn2+ (a zinc-dependent endopeptidase) [Zhang 2016, Zhang 2019, Hsin 2017]
Inhibitors (-) in Homo sapiens: matrix metalloproteinase inhibitor BB-94 [Manes 1997]; matrix metalloproteinase inhibitor TIMP-2 [Manes 1997]; no inhibition by aprotinin [Manes 1997]; matrix metalloproteinase inhibitor AG3340 (broad spectrum inhibitor) [Pan 2003]; matrix metalloprotease inhibitor TIMP-2 [Noel 2000]
Ki in Homo sapiens: 0.000006 mM for matrix metalloproteinase inhibitor AG3340 (pH 7.6, 37°C) [Pan 2003]
KM in Homo sapiens: 0.148 mM for GGYAELRMGG (pH 7.5, 37°C, recombinant mutant A235P) [Pan 2003]; 0.207 mM for GGYAELRMGG (pH 7.5, 37°C) [Pan 2003]; 0.294 mM for GGAANLVRGG (pH 7.5, 37°C, recombinant mutant A235P) [Pan 2003]; 0.705 mM for GGAANLVRGG (pH 7.5, 37°C) [Pan 2003]
kcat in Homo sapiens: 0.58 s-1 for GGYAELRMGG (pH 7.5, 37°C, recombinant wild-type enzyme) [Pan 2003]; 0.69 s-1 for GGAANLVRGG (pH 7.5, 37°C, recombinant wild-type enzyme) [Pan 2003]; 1.65 s-1 for GGAANLVRGG (pH 7.5, 37°C, recombinant mutant A235P) [Pan 2003]; 3-6 s-1 for GGYAELRMGG (pH 7.5, 37°C, recombinant mutant A235P) [Pan 2003]; 3.08 s-1 for GGYAELRMGG (pH 7.5, 37°C, recombinant mutant A235P) [Pan 2003]; 6.08 s-1 for GGYAELRMGG (pH 7.5, 37°C, recombinant wild-type enzyme) [Pan 2003]; 6.08 s-1 for GGAANLVRGG (pH 7.5, 37°C, recombinant wild-type enzyme) [Pan 2003]
Specific activity in Homo sapiens: substrate specificity [Pan 2003]
Function in Homo sapiens: malfunction (role of MMP11 in cancer progression, MMP11 expression correlates with aggressive profile and invasiveness of different types of carcinoma) [Peruzzi 2009]; malfunction (overexpression of MMP-11 correlates with patients having poorly differentiated tumors and lymph node metastasis. A synergistic effect between MMP-11 and cytoskeleton-20 on risk elevation is significant in patients with advanced tumor stage and lymph node metastasis) [Cheng 2010]; malfunction (stromelysin-3 plays a key role in human tumor progression and poor clinical outcome, increased matrix metalloproteinase 11 expression levels are associated with advanced-stage and high-grade tumors, overview) [Zhao 2010]; physiological function (MMP-11 plays a role in lobular carcinogenesis through increasing resistance to anoikis) [Takeuchi 2011]; physiological function (enzyme MMP-11 is involved in breast cancer initiation, progress and metastases development, MMP-11 plays a key role in the progression of cancer) [Gonzalez de Vega 2019]; the 5-year survival rates of patients with high expression of both MMP-11 and IGF-1 is significantly lower compared to the patients with low expression levels of both MMP-11 and IGF-1 [Zhang 2016]; physiological function (MMP-11, which is a secreted protein, not only takes effect in the cytoplasm, but is secreted to the extracellular space as an important component in the microenvironment, affecting both the tumors and the extracellular matrix. Role of MMP-11 in tumorigenesis and cancer progression is regarded as a tumor-facilitating factor by promoting colony formation, remodeling extracellular matrix and suppressing apoptosis. Importance of MMP-11 in modifying tumor microenvironment and potent antitumoral effects on solid tumors. The enzyme degrades proteins of the extracellular matrix. MMP-11 may work as a tumor repressor by inhibiting metastasis in certain tumors. MMP-11 is not only correlated with advanced-stage and high-grade tumors, but significantly associated with metastasis, especially for lymph node metastasis rather than peritoneal seeding and distant organ metastasis) [Zhang 2016]; malfunction (the levels of proliferation and migration of cells transfected with MMP-11 siRNA are significantly reduced, while the levels in MMP-11-plasmid-transfected cells are increased. Variations in intracellular MMP-11 significantly alters the amount of phospho-p65 in thyroid cells, while p65 knockdown does not affect MMP-11 expression) [Zhang 2019]
Function in Homo sapiens: metabolism (MMP-11 regulatory migration is associated with the NF-kappaB p65 signaling pathway) [Zhang 2019]; physiological function (matrix metalloproteinases (MMPs) are a group of zinc-dependent endopeptidases that digest the intercellular matrix, thereby affecting the tumor microenvironment by promoting angiogenesis, tumor growth, and metastasis. Role of MMP-11 in the mediation of thyroid cancer cell development, as well as in regulation of thyroid cell proliferation and migration. MMP-11 is the most differentially expressed matrix metalloproteinase, MMP. The change in cyclin D1 is consistent with MMP-11 expression, which may explain the changes in proliferation. MMP-11 is located upstream of p65 and regulates its activity. MMP-11 regulatory migration is also associated with the NF-kappaB p65 signaling pathway. MMP-11 promotes activation of p65) [Zhang 2019]; metabolism (effects of MMP-11 expression on regulation of focal adhesion kinase/Src kinase (FAK/Src) and MAP-Kinase signalling pathway, overview) [Hsin 2017]; physiological function (MMP-11 overexpression in OSCC cells increases in vitro cell migration. Mechanistically, MMP-11 increases the cell motility of oral squamous cell carcinoma (OSCC) cells through focal adhesion kinase/Src kinase (FAK/Src) pathway) [Hsin 2017]
Expression in Homo sapiens: up-regulated (treatment of BCS-TC2 cells with butyrate and trichostatin A (histone deacetylase inhibitors) increases MMP11 promoter activity 1.5-2fold and protein expression 1.4-1.7fold. Sp1 is involved in MMP11 basal expression and is essential for the upregulation of transcription by histone deacetylase inhibitors. ERK1/2-mitogen-activated protein kinase, but not p38-MAPK or JNK, is involved in the upregulation of MMP11 by histone deacetylase inhibitors) [Barrasa 2012]; up-regulated (MMP-11 expression is upregulated in papillary thyroid carcinoma) [Zhang 2019]
Localisation in Homo sapiens: cytoplasm [Kim 2007]; extracellular matrix [Mathew 2010, Zhang 2019]; cytoplasm (in the cytoplasm beneath the plasma membrane) [Takeuchi 2011]; extracellular (the enzyme is secreted) [Zhang 2016]; extracellular [Zhang 2019]; intracellular [Zhang 2019]
Source tissue in Homo sapiens: gastric cancer cell line BGC823. MMP11 may play an important role in the control of cell proliferation and tumor development in gastric cancer [Deng 2005]; breast cancer cell cancer cell-adipocyte interaction/crosstalk during the initial steps of cancer cell invasion [Andarawewa 2005]; esophageal cancer cell (ST-3+/TIMP-2- (stromelysin-3+/matrix metalloproteinase TIMP-2)-phenotype is an adverse prognosticator in esophageal cancer patients) [Sharma 2004]; skin [Kim 2007]; spindle cell [Kim 2007]; carcinoma cell [Motrescu 2008a]; AGS cell (increased expression of MMP11 at mRNA and protein levels in cell lines and primary tumors of gastric cancer. Overexpression of MMP11 induced proliferation and invasion in AGS cells) [Yang 2008]; blood serum (MMP11 protein is frequently detected in sera of common cancer patients including gastric cancer) [Yang 2008]; SAOS-2 cell [Motrescu 2008b]; U-87MG cell [Motrescu 2008b]; breast [Peruzzi 2009]; breast cancer cell [Peruzzi 2009, Zhang 2016]; colon [Peruzzi 2009]; colonic cancer cell [Peruzzi 2009]; gastric cancer cell [Peruzzi 2009, Zhao 2010]; kidney [Peruzzi 2009]; lung [Peruzzi 2009]; lung cancer cell [Peruzzi 2009]; MMP11 is overexpressed in carcinomas compared to healthy tissue [Peruzzi 2009]; renal cancer cell [Peruzzi 2009]; stomach [Peruzzi 2009, Zhao 2010]; breast cancer cell (breast tumor tissues display higher expression levels of MMP-11 than the adjacent non-cancerous tissues) [Cheng 2010]; MMP-11 expression analysis in non-malignant gastric tissues and in gastric cancer tissues, immunohistochemic analysis, overview [Zhao 2010]; BCS-TC2 cell [Barrasa 2012]; Caco-2 cell [Barrasa 2012]; colonic adenocarcinoma cell [Barrasa 2012]; HT-29 cell [Barrasa 2012]; lobular breast carcinoma cell [Takeuchi 2011]; not detected in non-cancerous mammary gland [Takeuchi 2011]; breast cancer cell (samples from patients with histologically confirmed diagnosis of early invasive breast cancers of ductal types, expression of MMP-11 is increased and more heterogeneous in metastatic specimens compared to non-metastatic tumour samples, quantitative expression and mapping of the cancer biomarker MMP-11 in human breast cancer tissue sections, overview) [Gonzalez de Vega 2019]; development and evaluation of a gold nanoparticle-based immunoassay for measuring MMP-11 expression and mapping its distribution pattern in breast cancer tissues, overview [Gonzalez de Vega 2019]; carcinoma cell (enzyme MMP-11 is expressed exclusively in most primary solid cancer tissues and metastatic lesions) [Zhang 2016]
Source tissue in Homo sapiens: colorectal adenocarcinoma cell [Zhang 2016]; gastric adenocarcinoma cell [Zhang 2016]; overexpression of MMP-11 is reported to be associated with several clinicopathological characteristics, such as poor differentiation, lymph node metastasis and lack of progesterone receptor, in oral squamous cell carcinoma as well as in breast carcinoma. MMP-11 has been initially considered expressed in tumor stroma by fibroblasts surrounding tumor cells instead of by tumor cells themselves [Zhang 2016]; oral squamous cell carcinoma cell [Zhang 2016]; B-CPAP cell [Zhang 2019]; K1 cell [Zhang 2019]; papillary thyroid cancer cell (usage of microarray analysis to compare the variations of gene expression within the papillary thyroid carcinoma (PTC) cell populations and their adjacent normal tissues, MMP-11 is the most differentially expressed matrix metalloproteinase, MMP. MMP-11 expression is upregulated in PTC. The change in cyclin D1 is consistent with MMP-11 expression, which may explain the changes in proliferation) [Zhang 2019]; carcinoma cell (matrix metalloproteinase-11 is observed in most invasive human carcinomas) [Hsin 2017]; oral squamous cell carcinoma cell (immunohistochemistry analysis shows that MMP-11 expression is present in 118/279 (42.3%) cases and expression of MMP-11 is associated with higher incidence of lymph node metastasis and worse grade of tumor differentiation. Cancer distribution, overview) [Hsin 2017]
Post-translational modification in Homo sapiens: proteolytic modification (formation of a processed and truncated mature form of MW 22 kDa) [Noel 1995]; proteolytic modification (autoproteiolytic processing) [Manes 1997]; proteolytic modification [Noel 2000]; proteolytic modification (MMPs with a furin-recognition motif RXKR, such as ST3 and MT-MMPs, are activated intracellularly through a furin-dependent process) [Mathew 2010]
Variants in Homo sapiens: A235P (site-directed mutagenesis, alters substrate specificity, mutant processed and truncated enzyme additionally cleaves casein, laminin, and type IV collagen, Ala 235 is typical for the enzyme and is located immediately after the Met-turn, which forms a catalytic basis for the zinc ion) [Noel 1995]; A235P (mutant shows about 10fold increased activity with alpha1-proteinase inhibitor) [Pan 2003]; E216A (active site mutant, catalytically inactive) [Pan 2003]; E216A (site-directed mutagenesis, exchange of a residue in the zinc-binding catalytic domain, inactive) [Noel 2000]; HLA-A2.1 transgenic mice are used to identify reactive epitopes as tools to assess immunogenicity in humans, identification of human MHC class I epitopes within human MMP11 [Peruzzi 2009]; A38V (polymorphismsm rs738792, T/C, may be associated with Kawazaki disease in the Korean population) [Ban 2010]; MMP-11 genotyping, identification of single nucleotide polymorphisms [Ban 2010]; pEnter-MMP-11 plasmid, and MMP-11 small interfering RNA are applied to up- and downregulate MMP-11 expression of in cultured papillary thyroid carcinoma (PTC) cell lines K1 and BCPAP [Zhang 2019]
Subunits in Homo sapiens: x * 22000, recombinant processed and truncated form, SDS-PAGE [Noel 1995]; x * 60000, procesed enzyme, SDS-PAGE [Manes 1997]; MMP-11 possesses a furin recognition motif RXKR, but it lacks the C-terminal transmembrane domain of MMPs [Mathew 2010]; x * 44000, active processed form, SDS-PAGE [Barrasa 2012]; x * 55000, proenzyme form, SDS-PAGE [Barrasa 2012]; x * 50000, active form, SDS-PAGE [Takeuchi 2011]; x * 60000, pro-form, SDS-PAGE [Takeuchi 2011]
Molecular weight in Homo sapiens: 22000 Da (x * 22000, recombinant processed and truncated form, SDS-PAGE) [Noel 1995]; 60000 Da (x * 60000, procesed enzyme, SDS-PAGE) [Manes 1997]; 50000 Da (active enzyme, SDS-PAGE) [Kasper 2007]; 60000 Da (pro-enzyme, SDS-PAGE) [Kasper 2007]; 44000 Da (x * 44000, active processed form, SDS-PAGE) [Barrasa 2012]; 55000 Da (x * 55000, proenzyme form, SDS-PAGE) [Barrasa 2012]; 50000 Da (x * 50000, active form, SDS-PAGE) [Takeuchi 2011]; 60000 Da (x * 60000, pro-form, SDS-PAGE) [Takeuchi 2011]
pH optimum in Homo sapiens: 7.5 (assay at) [Noel 1995]; 7.5-7.6 (assay at) [Pan 2003]
Temperature optimum in Homo sapiens: 37 °C (assay at) [Noel 1995, Pan 2003]
Cloning in Homo sapiens: expression of truncated mutant lacking the N-terminal prodomain, the C-terminal part of the hemopexin-like domain, and mutant A235P in Escherichia coli BL21(DE3) [Noel 1995]; expression in MCF-7 breat adenocarcinoma cells, secretion of the enzyme [Manes 1997]; expression of catalytic site comprising residues 98-272 and of mutants A235P and E216A in Escherichia coli [Pan 2003]; overexpression of wild-type and mutant E220A in Escherichia coli, expression of wild-type and inactive enzyme in MCF7 carcinoma cells [Noel 2000]; expressed in MCF-7 cells and MDA-MB-231 cells [Kasper 2007]; MMP11, expression analysis [Peruzzi 2009]; MP-11 expression analysis [Cheng 2010]; MMP-11 expression analysis [Zhao 2010]; expressed in COS-7 and MDA-MB-330 cells [Takeuchi 2011]; gene MMP11, quantitative real-time PCR enzyme expression analysis [Zhang 2019]; gene MMP11, quantitative enzyme expression analysis [Hsin 2017]
Purification in Homo sapiens: recombinant catalytic domain and mutants from Escherichia coli [Pan 2003]
Renaturation in Homo sapiens: mutant enzyme are solubilized and refolded from inclusion bodies after expression in Escherichia coli [Noel 1995]; refolding of recombinant enzyme from inclusion bodies after overexpression in Escherichia coli [Noel 2000]
Application in Homo sapiens: pharmacology (enzyme form with the specific residue A235 is an attractive target for the development of specific inhibitors for use in prevention of cancer progression) [Noel 1995]; medicine (ST-3+/TIMP-2- (stromelysin-3+/matrix metalloproteinase TIMP-2)-phenotype is an adverse prognosticator in esophageal cancer patients) [Sharma 2004]; medicine (ST-3 is capable of enhancing tumourigenesis in breast cancer cell lines) [Kasper 2007]; medicine (stromelysin-3 is a positive marker for dermatofibroma) [Kim 2007]; medicine (MMP11 expression level is correlated with poor prognosis in advanced gastric cancer. MMP11 has great potential to be a new tumor marker in serum) [Yang 2008]; medicine (MMP11 is a novel broadly expressed tumor associated antigen and a target candidate for cancer immunotherapy. Possible use of murine MMP11 as tumor-associated antigen for vaccination of human cancer patients. MMP11 vaccine induces cell-mediated and antibody immune response and exerts significant antitumoral protection in mice with colon cancer in prophylactic and therapeutic settings) [Peruzzi 2009]; diagnostics (MMP-11 is a probable prognostic marker whose expression reflects the stages of tumor differentiation and lymph node metastasis of breast cancer, overview) [Cheng 2010]; diagnostics (matrix metalloproteinase 11 is a marker for advanced gastric cancer) [Zhao 2010]; diagnostics (MMP-11 is a biomarker for metastatic breast cancer by immunohistochemical-assisted imaging mass spectrometry) [Gonzalez de Vega 2019]; diagnostics (MMP-11 may work as a significant tumor biomarker for early detection of cancer, tumor staging, prognostic analysis, monitoring recurrence during follow-up and also a potential target for immunotherapy against cancer. Prognostic significance of MMP-11 expression in gastric carcinoma. The 5-year survival rates of patients with high expression of both MMP-11 and IGF-1 is significantly lower compared to the patients with low expression levels of both MMP-11 and IGF-1. Expression of MMP-11 and VEGF-C in colorectal adenocarcinoma is believed to be an important index for predicting distant metastases and clinical stages. MMP-11 is not only correlated with advanced-stage and high-grade tumors, but significantly associated with metastasis, especially for lymph node metastasis rather than peritoneal seeding and distant organ metastasis. The expression levels of MMP-11 can be used to identify patients at greater risk for cancer recurrence in breast carcinoma, pancreatic tumors, and colon cancer) [Zhang 2016]
Application in Homo sapiens: medicine (enzyme MMP-11 is an antigen target for immunotherapy) [Zhang 2016]; diagnostics (association between the clinicopathological characteristics and MMP-11 expression in oral squamous cell carcinoma (OSCC) patients, expression of MMP-11 is associated with higher incidence of lymph node metastasis and worse grade of tumor differentiation, overview. The MMP-11 expression in OSCC samples can predict the progression, especially lymph node metastasis, and the survival of OSCC patients in Taiwan) [Hsin 2017]
Names used in Homo sapiens: M10.007 (Merops-ID) [Boeckmann 2003, Noel 1995, Manes 1997, Pan 2003, Noel 2000]; matrix metalloproteinase-11 [Boeckmann 2003, Noel 1995, Manes 1997, Pan 2003, Noel 2000]; MMP-11 [Boeckmann 2003, Noel 1995, Manes 1997, Noel 2000, Kasper 2007, Kim 2007, Cheng 2010, Barrasa 2012, Takeuchi 2011, Gonzalez de Vega 2019, Zhang 2016, Zhang 2019, Hsin 2017]; SL-3 [Boeckmann 2003]; ST3 [Boeckmann 2003, Kim 2007, Mathew 2010]; matrixin [Noel 1995]; ST-3 [Manes 1997, Kasper 2007]; MMP-11 proteinase [Pan 2003]; matrixin 11 [Noel 2000]; MMP11 [Deng 2005, Yang 2008, Motrescu 2008b, Mathew 2010, Peruzzi 2009]; matrix metalloproteinase 11 [Motrescu 2008a, Yang 2008, Zhao 2010]; matrix metalloproteinase-11/stromelysin-3 [Motrescu 2008b]; the enzyme belongs to the matrix metalloproteinase superfamily of Zn2+-dependent proteases [Mathew 2010]; stromelysin-3 [Mathew 2010, Zhao 2010, Barrasa 2012, Takeuchi 2011]; stromelysin 3 [Peruzzi 2009]

References:
[Boeckmann 2003] Boeckmann, B.; Bairoch, A.; Apweiler, R.; Blatter, M.C.; Estreicher, A.; Gasteiger, E.; Martin M.J.; Michoud, K.; O'Donovan, C.; Phan, I.; Pilbout, S.; Schneider, M. The SWISS-PROT protein knowledgebase and its supplement TrEMBL (2003), Nucleic Acids Res., 31, 365-370.
[Gall 2003] Gall, A.L.; Ruff, M.; Moras, D. The dual role of CHAPS in the crystallization of stromelysin-3 catalytic domain (2003), Acta Crystallogr. Sect. D, 59, 603-606.
[Holtz 1999] Holtz, B.; Cuniasse, P.; Boulay, A.; Kannan, R.; Mucha, A.; Beau, F.; Basset, P.; Dive, V. Role of the S1' subsite glutamine 215 in activity and specificity of stromelysin-3 by site-directed mutagenesis (1999), Biochemistry, 38, 12174-12179.
[Murphy 1993] Murphy, G.; Segain, J.P.; O'Shea, M.; Cockett, M.; Ioannou, C.; Lefebvre, O.; Chambon, P.; Basset, P. The 28-kDa N-terminal domain of mouse stromelysin-3 has the general properties of a weak metalloproteinase (1993), J. Biol. Chem., 268, 15435-15441.
[Noel 1995] Noel, A.; Santavicca, M.; Stoll, I.; L'Hoir, C.; Staub, A.; Murphy, G.; Rio, M.C.; Basset, P. Identification of structural determinants controlling human and mouse stromelysin-3 proteolytic activities (1995), J. Biol. Chem., 270, 22866-22872.
[Manes 1997] Manes, S.; Mira, E.; Barbacid, M.M.; Cipres, A.; Fernandez-Resa, P.; Buesa, J.M.; Merida, I.; Aracil, M.; Marquez, G.; Martinez, A.C. Identification of insulin-like growth factor-binding protein-1 as a potential physiological substrate for human stromelysin-3 (1997), J. Biol. Chem., 272, 25706-25712.
[Mucha 1998] Mucha, A.; Cuniasse, P.; Kannan, R.; Beau, F.; Yiotakis, A.; Basset, P.; Dive, V. Membrane type-1 matrix metalloprotease and stromelysin-3 cleave more efficiently synthetic substrates containing unusual amino acids in their P1' positions (1998), J. Biol. Chem., 273, 2763-2768.
[Pan 2003] Pan, W.; Arnone, M.; Kendall, M.; Grafstrom, R.H.; Seitz, S.P.; Wasserman, Z.R.; Albright, C.F. Identification of peptide substrates for human MMP-11 (stromelysin-3) using phage display (2003), J. Biol. Chem., 278, 27820-27827.
[Gall 2001] Gall, A.L.; Ruff, M.; Kannan, R.; Cuniasse, P.; Yiotakis, A.; Dive, V.; Rio, M.C.; Basset, P.; Moras, D. Crystal structure of the stromelysin-3 (MMP-11) catalytic domain complexed with a phosphinic inhibitor mimicking the transition-state (2001), J. Mol. Biol., 307, 577-586.
[Noel 2000] Noel, A.; Boulay, A.; Kebers, F.; Kannan, R.; Hajitou, A.; Calberg-Bacq, C.M.; Basset, P.; Rio, M.C.; Foidart, J.M. Demonstration in vivo that stromelysin-3 functions through its proteolytic activity (2000), Oncogene, 19, 1605-1612.
[Kannan 1999] Kannan, R.; Ruff, M.; Kochins, J.G.; Manly, S.P.; Stoll, I.; El Fahime, M.; Noel, A.; Foidart, J.M.; Rio, M.C.; Dive, V.; Basset, P. Purification of active matrix metalloproteinase catalytic domains and its use for screening of specific stromelysin-3 inhibitors (1999), Protein Expr. Purif., 16, 76-83.
[Deng 2005] Deng, H.; Guo, R.F.; Li, W.M.; Zhao, M.; Lu, Y.Y. Matrix metalloproteinase 11 depletion inhibits cell proliferation in gastric cancer cells (2005), Biochem. Biophys. Res. Commun., 326, 274-281.
[Selvey 2004] Selvey, S.; Haupt, L.M.; Thompson, E.W.; Matthaei, K.I.; Irving, M.G.; Griffiths, L.R. Stimulation of MMP-11 (stromelysin-3) expression in mouse fibroblasts by cytokines, collagen and co-culture with human breast cancer cell lines (2004), BMC Cancer, 4, 40.
[Andarawewa 2005] Andarawewa, K.L.; Motrescu, E.R.; Chenard, M.P.; Gansmuller, A.; Stoll, I.; Tomasetto, C.; Rio, M.C. Stromelysin-3 is a potent negative regulator of adipogenesis participating to cancer cell-adipocyte interaction/crosstalk at the tumor invasive front (2005), Cancer Res., 65, 10862-10871.
[Odaka 2005] Odaka, C.; Izumiyama, S. Expression of stromelysin-3 (matrix metalloproteinase-11) in macrophages of murine thymus following thymocyte apoptosis (2005), Cell. Immunol., 235, 21-28.
[Sharma 2004] Sharma, R.; Chattopadhyay, T.K.; Mathur, M.; Ralhan, R. Prognostic significance of stromelysin-3 and tissue inhibitor of matrix metalloproteinase-2 in esophageal cancer (2004), Oncology, 67, 300-309.
[Kasper 2007] Kasper, G.; Reule, M.; Tschirschmann, M.; Dankert, N.; Stout-Weider, K.; Lauster, R.; Schrock, E.; Mennerich, D.; Duda, G.N.; Lehmann, K.E. Stromelysin-3 over-expression enhances tumourigenesis in MCF-7 and MDA-MB-231 breast cancer cell lines: involvement of the IGF-1 signalling pathway (2007), BMC Cancer, 7, 12.
[Kim 2007] Kim, H.J.; Lee, J.Y.; Kim, S.H.; Seo, Y.J.; Lee, J.H.; Park, J.K.; Kim, M.H.; Cinn, Y.W.; Cho, K.H.; Yoon, T.Y. Stromelysin-3 expression in the differential diagnosis of dermatofibroma and dermatofibrosarcoma protuberans: comparison with factor XIIIa and CD34 (2007), Br. J. Dermatol., 157, 319-324.
[Jia 2007] Jia, L.; Cao, J.; Wei, W.; Wang, S.; Zuo, Y.; Zhang, J. CD147 depletion down-regulates matrix metalloproteinase-11, vascular endothelial growth factor-A expression and the lymphatic metastasis potential of murine hepatocarcinoma Hca-F cells (2007), Int. J. Biochem. Cell Biol., 39, 2135-2142.
[Matziari 2007] Matziari, M.; Dive, V.; Yiotakis, A. Matrix metalloproteinase 11 (MMP-11; stromelysin-3) and synthetic inhibitors (2007), Med. Res. Rev., 27, 528-552.
[Motrescu 2008a] Motrescu, E.R.; Rio, M.C. Cancer cells, adipocytes and matrix metalloproteinase 11: a vicious tumor progression cycle (2008), Biol. Chem., 389, 1037-1041.
[Yang 2008] Yang, Y.H.; Deng, H.; Li, W.M.; Zhang, Q.Y.; Hu, X.T.; Xiao, B.; Zhu, H.H.; Geng, P.L.; Lu, Y.Y. Identification of matrix metalloproteinase 11 as a predictive tumor marker in serum based on gene expression profiling (2008), Clin. Cancer Res., 14, 74-81.
[Motrescu 2008b] Motrescu, E.R.; Blaise, S.; Etique, N.; Messaddeq, N.; Chenard, M.P.; Stoll, I.; Tomasetto, C.; Rio, M.C. Matrix metalloproteinase-11/stromelysin-3 exhibits collagenolytic function against collagen VI under normal and malignant conditions (2008), Oncogene, 27, 6347-6355.
[Lijnen 2009] Lijnen, H.R.; Van Hoef, B.; Rodriguez, J.A.; Paramo, J.A. Stromelysin-2 (MMP-10) deficiency does not affect adipose tissue formation in a mouse model of nutritionally induced obesity (2009), Biochem. Biophys. Res. Commun., 389, 378-381.
[Mathew 2010] Mathew, S.; Fu, L.; Hasebe, T.; Ishizuya-Oka, A.; Shi, Y.B. Tissue-dependent induction of apoptosis by matrix metalloproteinase stromelysin-3 during amphibian metamorphosis (2010), Birth Defects Res. C Embryo Today, 90, 55-66.
[Peruzzi 2009] Peruzzi, D.; Mori, F.; Conforti, A.; Lazzaro, D.; De Rinaldis, E.; Ciliberto, G.; La Monica, N.; Aurisicchio, L. MMP11: a novel target antigen for cancer immunotherapy (2009), Clin. Cancer Res., 15, 4104-4113.
[Cheng 2010] Cheng, C.W.; Yu, J.C.; Wang, H.W.; Huang, C.S.; Shieh, J.C.; Fu, Y.P.; Chang, C.W.; Wu, P.E.; Shen, C.Y. The clinical implications of MMP-11 and CK-20 expression in human breast cancer (2010), Clin. Chim. Acta, 411, 234-241.
[Zhao 2010] Zhao, Z.S.; Chu, Y.Q.; Ye, Z.Y.; Wang, Y.Y.; Tao, H.Q. Overexpression of matrix metalloproteinase 11 in human gastric carcinoma and its clinicopathologic significance (2010), Hum. Pathol., 41, 686-696.
[Brasse 2010] Brasse, D.; Mathelin, C.; Leroux, K.; Chenard, M.P.; Blaise, S.; Stoll, I.; Tomasetto, C.; Rio, M.C. Matrix metalloproteinase 11/stromelysin-3 exerts both activator and repressor functions during the hematogenous metastatic process in mice (2010), Int. J. Cancer, 127, 1347-1355.
[Ban 2010] Ban, J.Y.; Kim, S.K.; Kang, S.W.; Yoon, K.L.; Chung, J.H. Association between polymorphisms of matrix metalloproteinase 11 (MMP-11) and Kawasaki disease in the Korean population (2010), Life Sci., 86, 756-759.
[Barrasa 2012] Barrasa, J.I.; Olmo, N.; Santiago-Gomez, A.; Lecona, E.; Anglard, P.; Turnay, J.; Lizarbe, M.A. Histone deacetylase inhibitors upregulate MMP11 gene expression through Sp1/Smad complexes in human colon adenocarcinoma cells (2012), Biochim. Biophys. Acta, 1823, 570-581.
[Takeuchi 2011] Takeuchi, T.; Adachi, Y.; Nagayama, T.; Furihata, M. Matrix metalloproteinase-11 overexpressed in lobular carcinoma cells of the breast promotes anoikis resistance (2011), Virchows Arch., 459, 291-297.
[Tan 2014] Tan, J.; Buache, E.; Alpy, F.; Daguenet, E.; Tomasetto, C.L.; Ren, G.S.; Rio, M.C. Stromal matrix metalloproteinase-11 is involved in the mammary gland postnatal development (2014), Oncogene, 33, 4050-4059.
[Gonzalez de Vega 2019] Gonzalez de Vega, R.; Clases, D.; Fernandez-Sanchez, M.L.; Eiro, N.; Gonzalez, L.O.; Vizoso, F.J.; Doble, P.A.; Sanz-Medel, A. MMP-11 as a biomarker for metastatic breast cancer by immunohistochemical-assisted imaging mass spectrometry (2019), Anal. Bioanal. Chem., 411, 639-646 .
[Zhang 2016] Zhang, X.; Huang, S.; Guo, J.; Zhou, L.; You, L.; Zhang, T.; Zhao, Y. Insights into the distinct roles of MMP-11 in tumor biology and future therapeutics (Review) (2016), Int. J. Oncol., 48, 1783-1793 .
[Zhang 2019] Zhang, Z.; Dong, T.; Fu, Y.; Zhou, W.; Tian, X.; Chen, G.; Liu, S. MMP-11 promotes papillary thyroid cell proliferation and invasion via the NF-kappaB pathway (2019), J. Cell. Biochem., 120, 1860-1868 .
[Hsin 2017] Hsin, C.H.; Chou, Y.E.; Yang, S.F.; Su, S.C.; Chuang, Y.T.; Lin, S.H.; Lin, C.W. MMP-11 promoted the oral cancer migration and Fak/Src activation (2017), Oncotarget, 8, 32783-32793 .